Organism: Homo sapiens
Source: OmniPath curated transcription factor targets

Targets, with the resources that list them (8):
- CDH1 (cadherin 1): CollecTRI, DoRothEA, DoRothEA-A, ExTRI, HTRI, HTRIdb, NTNU.Curated, ORegAnno, ReMap, SIGNOR, TRRUST; PMID 11430829, 12508111, 12714599, 12761851, 15026811, 15311212, 16061479, 16273209 and 14 more
- CXADR (CXADR cell adhesion molecule): CollecTRI, DoRothEA, TRRUST; PMID 10487759
- GJB2 (gap junction protein beta 2): DoRothEA, ORegAnno; PMID 16314317
- ITGA5 (integrin subunit alpha 5): CollecTRI, DoRothEA, ExTRI, NTNU.Curated, TRRUST; PMID 22227038, 24130169
- MEOX2 (mesenchyme homeobox 2): ARACNe-GTEx, CollecTRI, DoRothEA, GEREDB, GOA, SIGNOR, TRRUST; PMID 20516212
- POU5F1 (POU class 5 homeobox 1): CollecTRI, DoRothEA, TRRUST; PMID 23049906
- VDR (vitamin D receptor): CollecTRI, ExTRI, NTNU.Curated, SIGNOR; PMID 11432806, 19502595
- VIM (vimentin): ARACNe-GTEx, CollecTRI, DoRothEA, ExTRI, GEREDB, NTNU.Curated, TRRUST; PMID 16568083, 17615296, 19806322, 22227038

Transcription factor: ZEB2 (zinc finger E-box binding homeobox 2)
